A compound

## Properties
Formula: C18H21NO3
Exact mass: 299.1521
Mol weight: 299.36

## Classification
Prodrugs [br08324.html]

This compound is Hydrocodone.
KEGG compound C08024
Also called: Dihydrocodeinone

## Comment
Same as: D08045

## Cross-references
CAS: 125-29-1
PubChem: 10224
ChEBI: 5779
J-GLOBAL: J5.369D
